Data on one enzyme class from the literature (BRENDA) (part 8 of 8)
Reaction: cleavage of peptide bonds with very broad specificity
Inhibitors (-) in Sus scrofa: MG132 (0.01 mM) [Yi 2008]
Source tissue in Sus scrofa: oocyte [Yi 2008]
Thermal stability in Pyrococcus furiosus: 90-105 °C (a shift from 90 to 105°C shows that the beta1 subunit gene of the 20S proteasome is up-regulated over twice within 5 min, the beta1 subunit in the 20S proteasome plays a thermostabilizing role and influences biocatalytic properties) [Madding 2007]
Natural substrates and products in Arabidopsis thaliana Col-0: several other proteins associate with the Arabidopsis thaliana proteasome, including the PBAC2 assembly chaperonin, the associated DSS1/Sem1/RPN15 protein, the deubiquitylating enzyme UBP16, and the alternative activator PA200, genetic analysis of PA200 in Arabidopsis, overview [Book 2010]
Substrates and products in Arabidopsis thaliana Col-0: Boc-Leu-Arg-Arg-7-amido-4-methylcoumarin + H2O -> Boc-Leu-Arg-Arg + 7-amino-4-methylcoumarin (trypsin-like activity) [Book 2010]; succinyl-Leu-Leu-Val-Tyr-7-amido-4-methylcoumarin + H2O -> succinyl-Leu-Leu-Val-Tyr + 7-amino-4-methylcoumarin [Book 2010]
Localisation in Tritrichomonas foetus: cytosol [Pereira-Neves 2015]
Molecular weight in Tritrichomonas foetus: 700000 Da [Pereira-Neves 2015]
Substrates and products in Plasmodium falciparum: enzyme has a preference for aromatic residues at P1 such as Phe, Tyr, Trp, and His. Aliphatic side chains (propyl, butyl) are well tolerated in the P2 position. The S3 pocket accommodates bulky and hydrophobic residues [Yoo 2018]; morpholinoacetyl-homophenylalanyl-methylseryl-thienylalanyl-7-amido-4-carbamoylmethylcoumarin + H2O -> morpholinoacetyl-homophenylalanine-methylserine-thienylalanine + 7-amino-4-carbamoylmethylcoumarin (most optimal combination of substrate residues identified) [Yoo 2018]
Inhibitors (-) in Plasmodium falciparum: N-(2-methyl-1,3-thiazole-5-carbonyl)-5-phenyl-L-norvalyl-N-[(1E,3S)-1-(methanesulfonyl)-5-methylhex-1-en-3-yl]-L-homoserinamide (compound has low nanomolar activity at killing parasite in the 72 h treatment with exceptionally low toxicity against human foreskin fibroblast resulting in greatly enhanced selectivity ratio. Compound has no toxicity to HepG2 cells even after 72 h treatment with doses as high as 10 microM) [Yoo 2018]
Source tissue in Nicotiana tabacum: flower [Bahrami 1998]
Organism in Nicotiana tabacum: tobacco [Bahrami 1998]
Inhibitors (-) in Phaseolus vulgaris: syringolin A (a tripeptide derivative, from Pseudomonas putida pv. syringae B728a, consisting of an N-terminal valine followed by the two non-proteinogenic amino acids 3,4-dehydrolysine and 5-methyl-4-amino-2-hexenoic acid, the latter two forming a twelve-membered macrolactam ring, irreversibly inhibits the eukaryotic proteasome, mechanism, overview. The biosynthesis of the compound involves genes sylA-sylE, structure, overview) [Aoyagi 2010]
Natural substrates and products in Rattus norvegicus Sprague-Dawley: mass spectrometric analysis of proteasome interactions. Several proteasome-interacting proteins unique to synaptic 26S proteasomes, i.e. 14-3-3gamma, TAX1BP1, drebrin, SNAP-25, may modulate proteolysis in a synapse-specific manner. Three E3s, i.e. KCMF1, HUWE1, and UBE3A, and five DUBs, i.e. USP5, USP7, USP13, USP14, and UCH37, in association with synaptic proteasomes, which may help proteasomes function more efficiently, help determine specificity for certain types of conjugates, or insure the rapid elimination of ubiquitin chains released from the substrate [Tai 2010]
Substrates and products in Rattus norvegicus Sprague-Dawley: succinyl-Leu-Leu-Val-Tyr-7-amido-4-methylcoumarin + H2O -> succinyl-Leu-Leu-Val-Tyr + 7-amino-4-methylcoumarin [Tai 2010]
Substrates and products in Plasmodium falciparum W2: enzyme has a preference for aromatic residues at P1 such as Phe, Tyr, Trp, and His. Aliphatic side chains (propyl, butyl) are well tolerated in the P2 position. The S3 pocket accommodates bulky and hydrophobic residues [Yoo 2018]; morpholinoacetyl-homophenylalanyl-methylseryl-thienylalanyl-7-amido-4-carbamoylmethylcoumarin + H2O -> morpholinoacetyl-homophenylalanine-methylserine-thienylalanine + 7-amino-4-carbamoylmethylcoumarin (most optimal combination of substrate residues identified) [Yoo 2018]
Natural substrates and products in Schizosaccharomyces pombe: ubiquitinylated proteins -> ? (individual substrates unknown) [Hilt 1994]
Natural substrates and products in Xenopus laevis: ubiquitinylated proteins -> ? (individual substrates unknown) [Hilt 1994]
Application in Streptomyces lividans: biotechnology (the 20S proteasome could be an as yet not identified bottleneck in the expression and secretion of some heterologous proteins by Streptomyces lividans. Optimization of the production of specific heterologous proteins is likely to require engineered Streptomyces lividans strains, in which the proteasome has been removed) [Hong 2005]

Enzyme: EC 3.4.25.1: proteasome endopeptidase complex.
Protein in Sus scrofa: studied in [Yi 2008]
Names used in Sus scrofa: 26S proteasome [Yi 2008]
Protein in Pyrococcus furiosus: studied in [Madding 2007]
Names used in Pyrococcus furiosus: 20S proteasome [Madding 2007]; beta1-PF1404 [Madding 2007]
Protein in Arabidopsis thaliana Col-0: studied in [Book 2010]
Protein in Tritrichomonas foetus: TRFO_31439 (A0A075KK20) ((subunit alpha 1), A0A075KLC7 (subunit alpha 2), A0A075KQM0 (subunit alpha 3), A0A075KJQ7 (subunit alpha 4), A0A075KKH0 (subunit alpha 5), A0A075KK24 (subunit alpha 6), A0A075KLD1 (subunit alpha 7), A0A075KQM4 (subunit beta 1), A0A075KJR2 (subunit beta 2), A0A075KKH6 (subunit beta 3), A0A075KK26 (subunit beta 4), A0A075KLD6 (subunit beta 5), A0A075KQM7 (subunit beta 6), A0A075KJR6 (subunit beta 7)) [Pereira-Neves 2015]
Names used in Tritrichomonas foetus: 20S proteasome (the catalytic core of the 26S proteasome is a 700 kDa multi-subunit threonine protease known as 20S proteasome) [Pereira-Neves 2015]
Protein in Plasmodium falciparum: studied in [Yoo 2018]
Protein in Nicotiana tabacum: studied in [Bahrami 1998]
Protein in Phaseolus vulgaris: studied in [Aoyagi 2010]
Names used in Phaseolus vulgaris: proteasome [Aoyagi 2010]
Protein in Rattus norvegicus Sprague-Dawley: studied in [Tai 2010]
Protein in Plasmodium falciparum W2: studied in [Yoo 2018]
Protein in Schizosaccharomyces pombe: studied in [Hilt 1994]
Protein in Xenopus laevis: studied in [Hilt 1994, Rivett 1993]
Protein in Streptomyces lividans: studied in [Hong 2005]

References:
[Bahrami 1998] Bahrami, A.R.; Gray, J.E. Conservation of proteasome structure and activity between plants and other eukaryotes (1998), Biochem. Soc. Trans., 26, S395.
[Hilt 1994] Hilt, W.; Heinemeyer, W.; Wolf, D.H. Studies on the yeast proteasome uncover its basic structural features and multiple in vivo functions (1994), Enzyme Protein, 47, 189-201.
[Rivett 1993] Rivett, J. Proteasomes: Multicatalytic proteinase complexes (1993), Biochem. J., 291, 1-10.
[Hong 2005] Hong, B.; Wang, L.; Lammertyn, E.; Geukens, N.; Van Mellaert, L.; Li, Y.; Anne, J. Inactivation of the 20S proteasome in Streptomyces lividans and its influence on the production of heterologous proteins (2005), Microbiology, 151, 3137-3145.
[Yi 2008] Yi, Y.J.; Nagyova, E.; Manandhar, G.; Prochazka, R.; Sutovsky, M.; Park, C.S.; Sutovsky, P. Proteolytic activity of the 26S proteasome is required for the meiotic resumption, germinal vesicle breakdown, and cumulus expansion of porcine cumulus-oocyte complexes matured in vitro (2008), Biol. Reprod., 78, 115-126.
[Madding 2007] Madding, L.S.; Michel, J.K.; Shockley, K.R.; Conners, S.B.; Epting, K.L.; Johnson, M.R.; Kelly, R.M. Role of the beta1 subunit in the function and stability of the 20S proteasome in the hyperthermophilic archaeon Pyrococcus furiosus (2007), J. Bacteriol., 189, 583-590.
[Aoyagi 2010] Aoyagi, N.; Uemura, K.; Kuzuya, A.; Kihara, T.; Kawamata, J.; Shimohama, S.; Kinoshita, A.; Takahashi, R. PI3K inhibition causes the accumulation of ubiquitinated presenilin 1 without affecting the proteasome activity (2010), Biochem. Biophys. Res. Commun., 391, 1240-1245.
[Tai 2010] Tai, H.C.; Besche, H.; Goldberg, A.L.; Schuman, E.M. Characterization of the brain 26S proteasome and its interacting proteins (2010), Front. Mol. Neurosci., 3, 0000.
[Book 2010] Book, A.J.; Gladman, N.P.; Lee, S.S.; Scalf, M.; Smith, L.M.; Vierstra, R.D. Affinity purification of the Arabidopsis 26 S proteasome reveals a diverse array of plant proteolytic complexes (2010), J. Biol. Chem., 285, 25554-25569.
[Pereira-Neves 2015] Pereira-Neves, A.; Gonzaga, L.; Menna-Barreto, R.F.; Benchimol, M. Characterisation of 20S proteasome in Tritrichomonas foetus and its role during the cell cycle and transformation into endoflagellar form (2015), PLoS ONE, 10, e0129165.
[Yoo 2018] Yoo, E.; Stokes, B.H.; de Jong, H.; Vanaerschot, M.; Kumar, T.; Lawrence, N.; Njoroge, M.; Garcia, A.; Van der Westhuyzen, R.; Momper, J.D.; Ng, C.L.; Fidock, D.A.; Bogyo, M. Defining the determinants of specificity of Plasmodium proteasome inhibitors (2018), J. Am. Chem. Soc., 140, 11424-11437 .